TENT5A (family with sequence similarity 46, member A)
Signalling relations curated in SPIKE. Organism: Homo sapiens.

- Interacts with: KEAP1 (IP) [PMID 15231748, 16713569]; DYNC1H1 (IP) [PMID 15231748, 16713569]; SPINT1 (IP) [PMID 15231748, 16713569]; BCCIP (IP) [PMID 15231748, 16713569]; NR2F2 (IP) [PMID 15231748, 16713569]; TBX4 (IP) [PMID 15231748, 16713569]; ZFYVE9 (IP) [PMID 15231748, 16713569]; RNF14 (IP) [PMID 15231748, 16713569]; COL4A2 (IP) [PMID 15231748, 16713569]; EGLN2 (IP) [PMID 15231748, 16713569]; ATXN1 (IP) [PMID 16713569]; BAG6 (IP) [PMID 15231748, 16713569]; HDLBP (IP) [PMID 15231748, 16713569]; PSG3 (IP) [PMID 15231748, 16713569]; HTRA1 (IP) [PMID 15231748, 16713569]